Regulator: MBD4 (methyl-CpG binding domain 4, DNA glycosylase)
Species: Homo sapiens
Database: CollecTRI2
Regulator class: DNA-binding transcription factor
Content: signed links from curated resources and from text mining of abstracts (ExTRI2); counts in brackets are statements of an increase or a decrease

Activated targets (6):
- CEBPA (CCAAT enhancer binding protein alpha): ExTRI2; PMID 25277759
- CSHL1 (chorionic somatomammotropin hormone like 1): ExTRI2 (2 up, 0 down); PMID 18055448
- CYP27B1 (cytochrome P450 family 27 subfamily B member 1): SIGNOR (2 up, 0 down); PMID 23195996
- FABP4 (fatty acid binding protein 4): ExTRI2; PMID 25277759
- PPARG (peroxisome proliferator activated receptor gamma): ExTRI2; PMID 25277759
- UNG (uracil DNA glycosylase): ExTRI2; PMID 17285135

Repressed targets (8):
- ALDH2 (aldehyde dehydrogenase 2 family member): ExTRI2 (0 up, 2 down); PMID 32850324
- MSH4 (mutS homolog 4): ExTRI2; PMID 24434851
- CDKN2A (cyclin dependent kinase inhibitor 2A): ExTRI2 (0 up, 2 down); PMID 15899845, 17049487
- CDKN1A (cyclin dependent kinase inhibitor 1A): ExTRI2; PMID 24434851
- TNFRSF18 (TNF receptor superfamily member 18): ExTRI2 (0 up, 3 down); PMID 28542810
- MLH1 (mutL homolog 1): ExTRI2 (0 up, 2 down); PMID 15899845, 17049487, 16701802
- CD70 (CD70 molecule): ExTRI2 (1 up, 3 down); PMID 29018507
- RNF144A (ring finger protein 144A): ExTRI2 (0 up, 3 down); PMID 29473320

Targets with no sign in the literature, given a positive sign by the database's default rules (4):
- CDKN2B (cyclin dependent kinase inhibitor 2B): ExTRI2; PMID 22560925
- DNMT1 (DNA methyltransferase 1): ExTRI2; PMID 25358258
- EGR2 (early growth response 2): ExTRI2; PMID 19000991
- IDH2 (isocitrate dehydrogenase (NADP(+)) 2): ExTRI2; PMID 35255310
